Organism: Shewanella piezotolerans (strain WP3 / JCM 13877)

Sub-pathway: succinate from succinyl-CoA (ligase route)
Step 1 of 1: Succinate--CoA ligase [ADP-forming] subunit beta, gene sucC (swp_2947), UniProt B8CR00, EC 6.2.1.5
  succinyl-CoA + ADP + phosphate => succinate + ATP + CoA [RHEA:17661]
  succinyl-CoA + GDP + phosphate => GTP + succinate + CoA [RHEA:22120]
  Cofactors: Mg(2+)
  Evidence for the pathway: by sequence model

Pathway: tricarboxylic acid cycle (carbohydrate metabolism) in Shewanella piezotolerans (strain WP3 / JCM 13877).
